Reaction: nitric oxide, NAD(P)H2:oxygen oxidoreductase
KEGG reaction R05724

Equation:
2 Nitric oxide + 2 Oxygen + NADH + H+ <=> 2 Nitrate + NAD+

Compounds:
NAD+ (C00003, C21H28N7O14P2)
NADH (C00004, C21H29N7O14P2)
Oxygen (C00007, O2)
H+ (C00080, H)
Nitrate (C00244, HNO3)
Nitric oxide (C00533, NO)

Substrate-product pairs:
NAD+ / NADH (RC00001)

Enzymes:
nitric oxide dioxygenase (EC 1.14.12.17)

Comment:
see R05725 (NADPH)

Cross-references:
RHEA: 19472
